methyl-Co(III)-[tetramethylammonium-specific corrinoid protein] (cpd42879) in ModelSEED biochemistry

Formed in:
- H+ + artilacer + Co(I)-[tetramethylammonium-specific corrinoid protein] <=> (CH3)3N + methyl-Co(III)-[tetramethylammonium-specific corrinoid protein] (rxn54745)
Consumed in:
- CoM + methyl-Co(III)-[tetramethylammonium-specific corrinoid protein] <=> H+ + Methyl CoM + Co(I)-[tetramethylammonium-specific corrinoid protein] (rxn54894)